Candidate Homo sapiens genes, from OCR of the figure and alias matching: DAP, PDHB, SDHB

Caption: Effects of the high expression and inactivation of Pls on the expression levels of genes involved in the ε-PL metabolic pathway. The red lines, arrows and gene names represent significantly up-regulated gene expression catalyzing the step, while blue ones represent significantly down-regulated gene expression. The numbers following the gene names are the FCs in gene expression. fruk, phosphofructokinase; pdhA, pyruvate dehydrogenase (acetyl-transferring) E1 component subunit alpha; pdhB, pyruvate dehydrogenase E1 component subunit beta; aceF, pyruvate dehydrogenase complex, dihydrolipoamide acyltransferase (E2) component; aceA, isocitrate lyase; aceB, malate synthase A; sdhB, succinate dehydrogenase; ectA, L-2,4-diaminobutyrate acetyltransferase; ectB, diaminobutyrate-2-oxoglutarate transaminase; ectC, l-ectoine synthase; ectD, ectoine hydroxylase; dapA, 4-hydroxy-tetrahydrodipicolinate synthase; pls, polylysine synthetase; argD, acetylornithine aminotransferase; lysA, diaminopimelate decarboxylase; gpmB, phosphoglycerate mutase; ppdK, pyruvate phosphate dikinase
Paper: Transcriptomic and metabolomic analyses for providing insights into the influence of polylysine synthetase on the metabolism of Streptomyces albulus. Congcong Lian, et al. Microb Cell Fact. 2022;21:224. PMC9617413, F4
Pathway figure: Transcriptomic and metabolomic analyses for providing insights into the influence of polylysine synthetase on the metabolism of Streptomyces albulus
